# 1-O-alkyl-3-acylglycerol

SwissLipids class SLM:000117135.
Abbreviation: DAG(O-) | DG(O-)
Synonyms: Diacylglycerol (O-)
Parent class: Monoalkylmonoacylglycerol
Formula: C4H6O4R2
SMILES: OC(CO[*])COC([*])=O
ChEBI: CHEBI:76225
Subclasses: 1-O-alkyl-3-acyl-sn-glycerol
Lipid structures in the class: 609